Organism: Rattus norvegicus
Source: PhosphoSitePlus kinase-substrate dataset
Notation: residue and position, then seven residues on each side, with modifiable residues in lower case

Substrates (3):
- Atp1a1 (ATPase Na+/K+ transporting subunit alpha 1): S16 KyEPAAVsEHGDkks (in vivo); S23 sEHGDkkskkAKKER (in vivo)
- Gria1 (glutamate ionotropic receptor AMPA type subunit 1): S836 CYkSRSEskRMkGFC (in vivo, human kinase)
- Mark2 (microtubule affinity regulating kinase 2): T539 RGVSSRStFHAGQLR (in vivo)

Kinase: Prkci (protein kinase C, iota)
